A compound

Properties:
- Formula: C49H76N4O39R2

Reactions:
- UDP-N-acetyl-D-galactosamine + D-Glucuronyl-N-acetyl-1,3-beta-D-galactosaminylproteoglycan <=> UDP + this compound (R04603, EC 2.4.1.175)

This compound is N-Acetyl-beta-D-galactosaminyl-1,4-beta-D-glucuronyl-N-acetyl-1,3-beta-D-galactosaminylproteoglycan.
KEGG compound C04913
Also called: [Protein]-3-O-(beta-D-GalNAc-(1->4)-beta-D-GlcA-(1->3)-beta-D-GalNAc-(1->4)-beta-D-GlcA-(1->3)-beta-D-Gal-(1->3)-beta-D-Gal-(1->4)-beta-D-Xyl)-L-serine

Comment:
- Generic compound in reaction hierarchy

Cross-references:
- PubChem: 7462
- ChEBI: 21511
